MNXR97179: Dimethylbenzimidazole-riboflavin conversion

Reaction: nicotinate beta-D-ribonucleotide (MNXM1108016) + 5,6-dimethylbenzimidazole (MNXM1531) + NH4(+) (MNXM729302) + 3 O2 (MNXM735438) + H2O (WATER) = 5 H(+) (MNXM1) + riboflavin (MNXM270) + 3 formate (MNXM39) + phosphate (MNXM9)
Mass and charge balanced.
Compounds:
- nicotinate beta-D-ribonucleotide (MNXM1108016; chebi:57502), C11H12NO9P, charge -2, SMILES O=C([O-])C1=CC=C[N+]([C@@H]2O[C@H](COP(=O)([O-])[O-])[C@@H](O)[C@H]2O)=C1
- 5,6-dimethylbenzimidazole (MNXM1531; chebi:15890), C9H10N2, charge 0, SMILES CC1=C(C)C=C2NC=NC2=C1
- NH4(+) (MNXM729302; chebi:28938), H4N, charge 1, SMILES [H][N+]([H])([H])[H]
- O2 (MNXM735438; chebi:15379), O2, charge 0, SMILES O=O
- H2O (WATER; mnx:WATER), H2O, charge 0, SMILES [H]O[H]
- H(+) (MNXM1; mnx:PROTON), H, charge 1, SMILES [H+]
- riboflavin (MNXM270; chebi:57986), C17H19N4O6, charge -1, SMILES CC1=C(C)C=C2C(=C1)N=C1C(=O)[N-]C(=O)N=C1N2C[C@H](O)[C@H](O)[C@H](O)CO
- formate (MNXM39; chebi:15740), CHO2, charge -1, SMILES [H]C(=O)[O-]
- phosphate (MNXM9; chebi:43474), HO4P, charge -2, SMILES [H]OP(=O)([O-])[O-]

The same reaction in each source database:
- BiGG DBRC (Dimethylbenzimidazole-riboflavin conversion): 3 Formate + 5 H+ + Phosphate + Riboflavin C17H20N4O6 = 5,6-Dimethylbenzimidazole + H2O H2O + Ammonium + Nicotinate D-ribonucleotide + 3 O2 O2
- ModelSEED rxn35472 (dimethylbenzimidazole-riboflavin conversion; R_DBRC): H2O + 3 O2 + NH3 + Nicotinate ribonucleotide + Dimethylbenzimidazole = Phosphate + 3 Formate + 5 H+ + Riboflavin
